# vacB regulon

Organism: Dictyostelium discoideum
Source: Gene Ontology annotations (dictyBase)

Targets (2):
- myoI (Q9U1M8), class VII unconventional myosin: target of regulation of DNA-templated transcription, genetic interaction, PMID 32482795
- talA (P0CE94), hypothetical protein: target of regulation of DNA-templated transcription, genetic interaction, PMID 32482795

Regulator gene: DDB_G0279191, prohibitin domain-containing protein
